Pathway figure: Hedgehog signaling pathway
Paper: Design and Evolution of a Macrocyclic Peptide Inhibitor of the Sonic Hedgehog/Patched Interaction. Andrew E. Owens, et al. J Am Chem Soc. ;139(36):12559-12568. PMC5753398, F1
Possible Homo sapiens genes, matched automatically to the figure's text: DHH, IHH, SMO, GLI3, GLI2, SHH, HHIP, GLI1

Caption: Hedgehog signaling pathway. Binding of the Hedgehog ligand(s) (HhN, corresponding to Shh, Dhh, or Ihh) to the Patched receptor relieves its inhibitory effect on Smoothened (Smo), resulting in the activation of Gli transcription factors and induction of Gli-controlled genes. Hedgehog-Interacting Protein (HHIP) inhibits the signaling pathway by competing with Patched for binding to the Hedgehog ligands. Adapted from www.phosphosite.org.
